Pathway: glycogen biosynthesis
Organism: Bacillus licheniformis (strain ATCC 14580 / DSM 13 / JCM 2505 / CCUG 7422 / NBRC 12200 / NCIMB 9375 / NCTC 10341 / NRRL NRS-1264 / Gibson 46)

Class: Glycan biosynthesis

Member: Glycogen synthase, gene glgA (BLi03227), UniProt Q65FS7, EC 2.4.1.21
  [(1->4)-alpha-D-glucosyl](n) + ADP-alpha-D-glucose = [(1->4)-alpha-D-glucosyl](n+1) + ADP + H(+) [RHEA:18189]
  Function: Synthesizes alpha-1,4-glucan chains using ADP-glucose.
  Evidence for the pathway: by sequence model
Member: 1,4-alpha-glucan branching enzyme GlgB, gene glgB (BLi03230), UniProt Q65FS4, EC 2.4.1.18
  Transfers a segment of a (1->4)-alpha-D-glucan chain to a primary hydroxy group in a similar glucan chain.
  Function: Catalyzes the formation of the alpha-1,6-glucosidic linkages in glycogen by scission of a 1,4-alpha-linked oligosaccharide from growing alpha-1,4-glucan chains and the subsequent attachment of the oligosaccharide to the alpha-1,6 position.
  Evidence for the pathway: by sequence model
Member: Glucose-1-phosphate adenylyltransferase, gene glgC (BLi03229), UniProt Q65FS5, EC 2.7.7.27
  alpha-D-glucose 1-phosphate + ATP + H(+) = ADP-alpha-D-glucose + diphosphate [RHEA:12120]
  Function: Involved in the biosynthesis of ADP-glucose, a building block required for the elongation reactions to produce glycogen. Catalyzes the reaction between ATP and alpha-D-glucose 1-phosphate (G1P) to produce pyrophosphate and ADP-Glc.
  Evidence for the pathway: by sequence model
